TRUB2
Organism: Homo sapiens
Identifier: O95900
Protein name: Pseudouridylate synthase TRUB2, mitochondrial

Regulation collected from pathway and interaction resources:
1. AR (Androgen receptor) regulates transcription of TRUB2 [HTRIdb; PMID 20610535]
2. FOXP3 (Forkhead box protein P3) regulates transcription of TRUB2 [HTRIdb; PMID 20554955]

Intercellular roles and location: intracellular